Mitogen-activated protein kinase SLT2/MPK1 (SLT2, UniProt Q00772)

Organism: Saccharomyces cerevisiae S288C
EC: 2.7.11.24

Function
Serine/threonine protein kinase involved in a signal transduction pathway that plays a role in yeast cell morphogenesis and cell growth. This pathway seems to start by SMP3; then involve the kinase PKC1 that may act the BCK1 kinase that then phosphorylates MKK1 and MKK2 which themselves phosphorylate the SLT2/MPK1 kinase which itself then phosphorylates and activates the transcription factor RLM1. Directly phosphorylates BCY1 upon TOR complex 1 (TORC1) inhibition. - UniProt

Regulation
Protein SPA2 activates (+) Mitogen-activated protein kinase SLT2/MPK1
Mitogen-activated protein kinase SLT2/MPK1 activates (+) Phosphorylated transcription factor RLM1
Mitogen-activated protein kinase SLT2/MPK1 inhibits (-) M-phase inducer phosphatase
Mitogen-activated protein kinase SLT2/MPK1 activates (+) RNA polymerase II-associated protein 1
Mitogen-activated protein kinase SLT2/MPK1 activates (+) Regulatory protein SWI4